GRIK5
Organism: Homo sapiens

Complexes listed under this subunit:
1. Glutamate_Kainate_3_5_complex: GRIK3, GRIK5 [CellChatDB, CellPhoneDB, ComplexPortal; PMID 14755292, 34706237]